Utilization of other polymeric carbohydrates

Organism: Bacillus subtilis 168
Source: SubtiWiki functional category

Genes and their functions:
- bglC (BSU_18130): beta-1,4-glucan degradation
   product: endo-1,4-beta-glucanase)
   EC: 3.2.1.4
   reaction: Endohydrolysis of (1->4)-beta-D-glucosidic linkages in cellulose, lichenin and cereal beta-D-glucans (according to UniProt)
   localization: extracellular (signal peptide) [PMID 18957862]
- bglS (BSU_39070): lichenan degradation
   product: endo-beta-1,3-1,4 glucanase
   EC: 3.2.1.73
   reaction: Hydrolysis of (1->4)-beta-D-glucosidic linkages in beta-D-glucans containing (1->3)- and (1->4)-bonds (according to UniProt)
   localization: extracellular (signal peptide) [PMID 18957862]
- csn (BSU_26890): chitin degradation
   product: chitosanase
   EC: 3.2.1.132
   reaction: Endohydrolysis of beta-(1->4)-linkages between D-glucosamine residues in a partly acetylated chitosan (according to UniProt)
   localization: extracellular (signal peptide), major constituent of the secretome [PMID 18957862]
- levB (BSU_34460): levan degradation
   product: endolevanase
   EC: 3.2.1.64
   reaction: Hydrolysis of (2->6)-beta-D-fructofuranan, to remove successive disaccharide residues as levanbiose, i.e. 6-(beta-D-fructofuranosyl)-D-fructose, from the end of the chain (according to UniProt)
   localization: cell membrane (according to UniProt)
- levD (BSU_27070): fructose uptake and phosphorylation
   product: fructose-specific PTS, EIIA component
   EC: 2.7.1.69
   localization: cytoplasm (according to Swiss-Prot)
- levE (BSU_27060): fructose uptake and phosphorylation, control of levR activity
   product: fructose-specific PTS, EII component
   EC: 2.7.1.69
   reaction: D-fructose + Nπ-phospho-L-histidyl-[protein] => D-fructose 1-phosphate + L-histidyl-[protein] (according to UniProt)
   localization: cytoplasm [PMID 2117666]
- levF (BSU_27050): fructose uptake and phosphorylation
   product: fructose-specific PTS, EIIC component
   localization: cell membrane (according to UniProt)
- levG (BSU_27040): fructose uptake and phosphorylation
   product: fructose-specific fructose-specific PTS, EIID component
   localization: cell membrane (according to UniProt)
- levR (BSU_27080): regulation of levan and fructose utilization
   product: transcriptional activator, PRD-type (for sigL-dependent promoter)
   reaction: binding to the upstream activating sequence in front of the levD gene results in activation of transcription of the levD-levE-levF-levG-sacC operon, bining occurs in the presence of fructose
   modification: phosphorylation (His503, His582, His866) (according to Swiss-Prot)
   localization: cytoplasm (according to Swiss-Prot)
- licA (BSU_38570): lichenan uptake and phosphorylation
   product: lichenan-specific PTS, EIIA component
   localization: cytoplasm (according to Swiss-Prot)
- licB (BSU_38590): lichenan uptake and phosphorylation, control of LicR activity
   product: lichenan-specific PTS, EIIB component
   EC: 2.7.1.69
   modification: phosphorylation on Ser-37 [PMID 17218307]
   localization: cytoplasm (according to Swiss-Prot)
- licC (BSU_38580): lichenan uptake and phosphorylation
   product: lichenan-specific lichenan-specific PTS, EIIC component
   localization: cell membrane (according to UniProt)
- licH (BSU_38560): lichenan utilization
   product: 6-phospho-beta-glucosidase
   EC: 3.2.1.86
   reaction: 6-phospho-β-D-glucosyl-(1→4)-D-glucose + H2O => D-glucose + D-glucose 6-phosphate (according to UniProt)
- licR (BSU_38600): regulation of lichenan utilization
   product: transcriptional activator, PRD-type
   EC: 2.7.1.69
   modification: phosphorylation (His219, His278, His333, His392, Cys413, His559) (according to Swiss-Prot)
- licT (BSU_39080): control of beta-glucan and beta-glucoside utilization
   product: transcriptional antiterminator (BglG family)
   reaction: binding to the mRNAs of bglS and the bglP-bglH operon, causes transcription antitermination (in presence of salicin and absence of glucose)
   modification: phosphorylation at His-100 in PRD-1 by phosphorylated bglP, inhibits LicT antitermination activity; phosphorylation at His-207 and/or His-269 in PRD-2 by His-P-HPr, stimulates LicT antitermination activity
   localization: cytoplasm, even distribution in the absence of the inducer salicin, subpolar localization in the presence of salicin [PMID 23475962]
- pel (BSU_07560): degradation of polygalacturonic acid
   product: pectate lyase C
   EC: 4.2.2.2
   reaction: Eliminative cleavage of (14)-alpha-D-galacturonan to give oligosaccharides with 4-deoxy-alpha-D-galact-4-enuronosyl groups at their non-reducing ends (according to UniProt)
   localization: extracellular (signal peptide), major constituent of the secretome [PMID 18957862]
- pelB (BSU_18650): degradation of polygalacturonic acid
   product: pectate lyase
   EC: 4.2.2.10
   reaction: Eliminative cleavage of (1->4)-alpha-D-galacturonan methyl ester to give oligosaccharides with 4-deoxy-6-O-methyl-alpha-D-galact-4-enuronosyl groups at their non-reducing ends (according to UniProt)
   localization: extracellular (signal peptide) [PMID 18957862]
- pelC (BSU_34950): degradation of polygalacturonic acid
   product: pectate lyase C
   EC: 4.2.2.2
   reaction: Eliminative cleavage of (1->4)-alpha-D-galacturonan to give oligosaccharides with 4-deoxy-alpha-D-galact-4-enuronosyl groups at their non-reducing ends (according to UniProt)
   localization: extracellular (signal peptide) [PMID 18957862]
- sacC (BSU_27030): degradation of levan to fructose
   product: levanase
   EC: 3.2.1.80
   reaction: Hydrolysis of terminal, non-reducing (2->1)- and (2->6)-linked beta-D-fructofuranose residues in fructans (according to UniProt)
- senS (BSU_08810): regulation of extracellular enzyme genes
   product: transcriptional regulator
- xynC (BSU_18150): xylan degradation
   product: endo-xylanase
   EC: 3.2.1.136
   reaction: Endohydrolysis of (1->4)-beta-D-xylosyl links in some glucuronoarabinoxylans (according to UniProt)
   localization: extracellular (signal peptide) [PMID 18957862]
- xynD (BSU_18160): arabinoxylan degradation
   product: arabinoxylan arabinofuranohydrolase
   EC: 3.2.1.55
   reaction: Hydrolysis of terminal non-reducing alpha-L-arabinofuranoside residues in alpha-L-arabinosides (according to UniProt)
   localization: extracellular (signal peptide) [PMID 18957862]
- yugT (BSU_31290): unknown
   EC: 3.2.1.10
   reaction: Hydrolysis of (1->6)-alpha-D-glucosidic linkages in some oligosaccharides produced from starch and glycogen by alpha-amylase, and in isomaltose (according to UniProt)

Parent categories: Metabolism > Carbon metabolism > Utilization of specific carbon sources
